nicotianamine aminotransferase
Rhea reaction RHEA:22104

Enzyme classification: EC 2.6.1.80, nicotianamine aminotransferase
Equation: nicotianamine + 2-oxoglutarate = 3''-deamino-3''-oxonicotianamine + L-glutamate
Left side:
- nicotianamine [(S,S,S)-nicotianamine trizwitterion]: CHEBI:58249; formula C12H21N3O6, charge 0; SMILES [NH3+][C@@H](CC[NH2+][C@@H](CC[NH+]1CC[C@H]1C(=O)[O-])C(=O)[O-])C(=O)[O-]
- 2-oxoglutarate [2-oxoglutarate(2−)]: CHEBI:16810; formula C5H4O5, charge -2; SMILES O=C([O-])CCC(=O)C(=O)[O-]
Right side:
- 3''-deamino-3''-oxonicotianamine [3''-deamino-3''-oxonicotianaminium(1−)]: CHEBI:58685; formula C12H17N2O7, charge -1; SMILES O=C([O-])C(=O)CC[NH2+][C@@H](CC[NH+]1CC[C@H]1C(=O)[O-])C(=O)[O-]
- L-glutamate [L-glutamate(1−)]: CHEBI:29985; formula C5H8NO4, charge -1; SMILES [NH3+][C@@H](CCC(=O)[O-])C(=O)[O-]
Reaction SMILES (left to right): [NH3+][C@@H](CC[NH2+][C@@H](CC[NH+]1CC[C@H]1C(=O)[O-])C(=O)[O-])C(=O)[O-].O=C([O-])CCC(=O)C(=O)[O-]>>O=C([O-])C(=O)CC[NH2+][C@@H](CC[NH+]1CC[C@H]1C(=O)[O-])C(=O)[O-].[NH3+][C@@H](CCC(=O)[O-])C(=O)[O-]
Status: approved, chemically balanced.
Gene Ontology function: GO:0033855 nicotianamine:2-oxoglutarate transaminase activity
Cross-references: MetaCyc 2.6.1.80-RXN; KEGG R07277

Enzymes curated in Swiss-Prot (3 proteins, 2 organisms):
- Hordeum vulgare (Barley): naat-A, Nicotianamine aminotransferase A (Q9ST02; experimental; PMID:10557244); naat-B, Nicotianamine aminotransferase B (Q9ST03; experimental; PMID:10557244)
- Oryza sativa subsp. japonica (Rice): NAAT1, Nicotianamine aminotransferase 1 (A0A0P0VI36; experimental; PMID:18034312)

Literature: PMID:10557244, PMID:14699112
